decamethrin
Anopheles sinensis, Comparative Toxicogenomics Database, MeSH C017180

Interactions in context:
- [decamethrin results in decreased susceptibility to decamethrin] which results in increased expression of CYP6A13 (PMID 26588704)
- [decamethrin results in decreased susceptibility to decamethrin] which results in decreased expression of EST-P (PMID 26588704)
- [decamethrin results in decreased susceptibility to decamethrin] which results in decreased expression of GSTT1 (PMID 26588704)

Effects on cell and tissue processes:
- [decamethrin results in decreased response to pyrethroid] which results in decreased susceptibility to decamethrin, in Tissues (PMID 26588704)
